# Grik2-Grik3-Neto2 complex
Organism: Mus musculus
Source: CORUM 5.0

Subunits:
1. Grik2
2. Grik3
3. Neto2